Increase, Oxidative Stress leads to Accumulation of misfolded proteins
Key event relationship 3047, AOP-Wiki
Upstream event: Increase, Oxidative Stress
Downstream event: Accumulation of misfolded proteins

Part of:
- Calcium overload in dopaminergic neurons of the substantia nigra leading to parkinsonian motor deficits (AOP 464)